WP5303 (SBML model, repository egonw/lipidmaps-wp-curation)

Publication: PMID 7890749, PMID 15938018

Ganglio- series of glycosphingolipids, biosynthesis lacto series glycosphingolipid biosynthesis
[BiopaxReference:d66] Publication type is not supported.


Species
- Type I H antigen: symbol species_0; initial 0
- Type IB antigen: symbol species_1; initial 0
- Sialyl Lewis A: symbol species_2; initial 0
- fa257: symbol species_3; initial 0
- FUT1: symbol species_4; initial 0; UniProt P19526 FUT1
- Lc3Cer: symbol species_5; initial 0
- B3GALT2: symbol species_6; initial 0; UniProt O43825 B3GALT2
- Lewis B: symbol species_7; initial 0
- Lc4Cer/LM1: symbol species_8; initial 0. ChEBI 17292, Smap 8
- sialyl-lactotetraosylceramide: symbol species_9; initial 0
- Lewis A: symbol species_10; initial 0
- B3GALT1: symbol species_11; initial 0; UniProt Q9Y5Z6 B3GALT1
- A Lewis B: symbol species_12; initial 0
- b836e: symbol species_13; initial 0
- LacCer: symbol species_14; initial 0
- FUT3: symbol species_15; initial 0; UniProt P21217 FUT3
- B3GNT5: symbol species_16; initial 0; UniProt Q9BYG0 B3GNT5
- FUT2: symbol species_17; initial 0; UniProt Q10981 FUT2
- Type IA antigen: symbol species_18; initial 0

Reactions
1. idcec16ffa (biochemical reaction): Type I H antigen => Lewis B
2. idcbda13c4 (biochemical reaction): Type I H antigen => Type IB antigen
3. id8ecf715d (biochemical reaction): LacCer => Lc3Cer
   catalyst: B3GNT5
   rhea 13906
   EC:2.4.1.206
4. idd38fdb0b (biochemical reaction): Lc4Cer/LM1 => Lewis A
   catalyst: FUT3
   rhea 48329
   EC:2.4.1.65
5. id1841af55 (biochemical reaction): sialyl-lactotetraosylceramide => Sialyl Lewis A
   catalyst: FUT3
   rhea 47889
   EC:2.4.1.65
6. id3240683a (biochemical reaction): Lc4Cer/LM1 => sialyl-lactotetraosylceramide
7. idec9b4bb4 (biochemical reaction): Type IA antigen => A Lewis B
8. id6453a965 (biochemical reaction): Lc4Cer/LM1 => Type I H antigen
   catalyst: b836e
   rhea 32176
   EC:2.4.1.69
9. idc739f638 (biochemical reaction): Lc3Cer => Lc4Cer/LM1
   catalyst: fa257
   rhea 16046
   EC:2.4.1.86
10. id11ce2f7e (biochemical reaction): Type I H antigen => Type IA antigen